Relations of Homo sapiens RIPK1 in INOH, through Pathway Commons
These relations were computed from reaction records, so a cited paper may support only one of the underlying steps. Where INOH names a whole class, such as kinases, every member is listed, tested or not.

RIPK1 changes the state of AKT1 [PMID 13678960, 15996891, 16303314]; AKT2 [PMID 13678960, 15996891, 16303314]; AKT3 [PMID 13678960, 15996891, 16303314].
RIPK1 controls phosphorylation of AKT1 [PMID 15996891, 16303314]; AKT2 [PMID 15996891, 16303314]; AKT3 [PMID 15996891, 16303314].